A compound

Properties
  Formula: C8H8O4
  Exact mass: 168.0423
  Mol weight: 168.15

Reactions
  3-[6-(Carboxymethylene)cyclohexa-2,4-dien-1-ylidene]-2-oxopropanate <=> this compound (R07690)
  this compound + NAD+ <=> Phthalate + NADH + H+ (R07703, EC 1.3.1.19)

Pathways
  Polycyclic aromatic hydrocarbon degradation (map00624)
  Microbial metabolism in diverse environments (map01120)

The compound described above: 1,2-Dihydrophthalic acid
KEGG compound C16215
Also called: Cyclohexa-3,5-diene-1,2-dicarboxylate

Cross-references
  CAS: 22919-28-4
  PubChem: 47205523
  ChEBI: 80385
  NIKKAJI: J83.236G
